Reaction: NADH + H+ + 2-Nitrotoluene <-> NAD+ + H2O + 2-Nitrosotoluene (SABIO-RK)

Escherichia coli: With NAD or NADP as acceptor (EC 1.7.1), nfsB (P38489). Source: Structural and mechanistic studies of Escherichia coli nitroreductase with the antibiotic nitrofurazone. Reversed binding orientations in different redox states of the enzyme (PMID 15684426).
  2-Nitrotoluene + NADH + H+ => H2O + NAD+ + 2-Nitrosotoluene; cofactor Riboflavin-5-phosphate; rate law Michaelis-Menten; recombinant; 25 °C; Km(2-Nitrotoluene) 0.001 ± 0.00015 M, kcat/Km(2-Nitrotoluene) 20.1 ± 2 M^-1 s^-1, concentration(NADH) 6e-05 M, concentration(2-Nitrotoluene) 0 to 0.0035 M, kcat 0.21 ± 0.01 s^-1